A compound

Properties
  Formula: C16H19NO3
  Exact mass: 273.1365
  Mol weight: 273.33

Reactions
  this compound <=> Crinine (R08439)
  (4aR,10bS)-Noroxomaritidine <=> this compound (R11754)

Pathways
  Isoquinoline alkaloid biosynthesis (map00950)
  Biosynthesis of secondary metabolites (map01110)

The compound described above: (4aR,10bS)-Normaritidine
KEGG compound C21635
Also called: Macowine

Cross-references
  PubChem: 342581762
